Organism: Homo sapiens

Regulation collected from pathway and interaction resources:
GSK3B (Glycogen synthase kinase-3 beta) acts on [this gene product] [HPRD, NetworKIN; PMID 17139249, 17570479]
CREB1 (Cyclic AMP-responsive element-binding protein 1) activates [this gene product] [SPIKE; PMID 20864035]
MYC (Myc proto-oncogene protein) activates [this gene product] [SPIKE; PMID 17093053]
NEK9 (Serine/threonine-protein kinase Nek9) acts on [this gene product] [HPRD, PhosphoPoint; PMID 11864968]
RANBP2 (E3 SUMO-protein ligase RanBP2) activates [this gene product] [SIGNOR; PMID 20386726]
Signalling regulators without a cited paper, each activates [this gene product]: NEK8 [Wang]
CTCF (Transcriptional repressor CTCF) induces transcription of [this gene product] [DoRothEA-A, HOCOMOCO, JASPAR, ORegAnno, PAZAR, DoRothEA confidence A; PMID 22951020]
E2F4 (Transcription factor E2F4) regulates transcription of [this gene product] [HTRIdb; PMID 17531812]
TP73 (Tumor protein p73) regulates transcription of [this gene product] [HTRIdb; PMID 21245298]
Binding partners, no direction known: [this gene product] [HINT, HPRD; PMID 11483508, 31306018, 33173051, 36949045]; CBR3 [HINT, HuRI; PMID 35914814]; DCTN2 [HPRD, Lit-BM-17; PMID 11483508, 22956769]; PMF1 [HuRI, IntAct; PMID 32296183]; PRPF31 [HINT, HuRI; PMID 34133714]; RAB6A [HINT, HPRD, Lit-BM-17; PMID 12447383, 16473624, 23664119, 12401177]; SNW1 [HINT, HuRI; PMID 34133714]

Intercellular roles and location: intracellular

Target: BICD2
Identifier: Q8TD16
Protein name: Protein bicaudal D homolog 2